Organism: Homo sapiens
Source: CollecTRI2
Regulator class: DNA-binding transcription factor
Content: signed links from curated resources and from text mining of abstracts (ExTRI2); counts in brackets are statements of an increase or a decrease

Repressed targets (1):
- HBG1 (hemoglobin subunit gamma 1): ExTRI2 (1 up, 1 down); PMID 16263792, 28971909, 15273251

Targets with no sign in the literature, given a positive sign by the database's default rules (1):
- CP (ceruloplasmin): ExTRI2; PMID 7828600

Regulator: NFE4 (nuclear factor, erythroid 4)
